FCER1G (Fc fragment of IgE, high affinity I, receptor for; gamma polypeptide)
Signalling relations curated in SPIKE. Organism: Homo sapiens.

Member of: GP VI : Fc Epsilon R1 gamma complex (complex)
Interacts with: CSF2RB [PMID 19098920]; SYK (Y2H) [PMID 17145710]; BTK (Y2H) [PMID 17145710]